Pathway figure: Various RNA interference (RNAi) constructs used for temporary or permanent gene silencing and a general workflow of small interfering RNA (siRNA) screening towards drug repositioning (adapted from )
Paper: Applications of Genome-Wide Screening and Systems Biology Approaches in Drug Repositioning. Elyas Mohammadi, et al. Cancers (Basel). 2020 Sep;12(9):2694. PMC7563533, Figure 3

Caption: Various RNA interference (RNAi) constructs used for temporary or permanent gene silencing and a general workflow of small interfering RNA (siRNA) screening towards drug repositioning (adapted from []). (a) siRNA, endoribonuclease-prepared siRNA (esiRNA), and long double-strand RNA (dsRNA), as naked RNAs, can be introduced to the cell through many pathways, such as lipid-based transfection reagents or electroporation, or active uptake by target cells through receptor-mediated endocytosis. Inside the cytoplasm, dsRNA is cleaved by endonucleases. Then, the obtained siRNA, along with the directly introduced siRNAs and siRNAs coming from the nucleus of hard-to-transfect cells which were achieved from viral vectors carrying siRNA or short hairpin RNA (shRNA) expression cassettes, are loaded into the RNA-induced Silencing Complex (RISC) to facilitate gene expression knock down. (b) Drug targets and available compounds are determined by in silico pathway analyses and database mining after two-step in vitro screening. Prior to clinical analysis, the efficiency of these drug candidates can be validated by in vitro and in vivo approaches.
